Organism: Yersinia pseudotuberculosis serotype I (strain IP32953)

Member: tRNA (guanine-N(7)-)-methyltransferase, gene trmB (YPTB3223), UniProt Q666M5, EC 2.1.1.33
  guanosine(46) in tRNA + S-adenosyl-L-methionine = N(7)-methylguanosine(46) in tRNA + S-adenosyl-L-homocysteine [RHEA:42708]
  Evidence for the pathway: by sequence model

Pathway: N(7)-methylguanine-tRNA biosynthesis (trna modification) in Yersinia pseudotuberculosis serotype I (strain IP32953).
